FDPS (Homo sapiens): relations recorded in HumanCyc
The pairs below are inferred automatically from reactions and complexes. Any citations are for those, not for the pair itself.

FDPS catalyses a step that precedes the step catalysed by COX10 [PMID 7295734, 8078902, 12928484]; DHDDS [PMID 7295734, 28167250]; NUS1 [PMID 7295734, 28167250]; PDSS1 [PMID 7295734, 16262699]; PDSS2 [PMID 7295734, 16262699].